D-myo-inositol (1,4,5)-trisphosphate biosynthesis

Source: MetaCyc pathway diagram

Identifier: PWY-6351

Processes:
1. a CDP-diacylglycerol + myo-inositol => a 1-phosphatidyl-1D-myo-inositol + CMP + H+
   catalysed by: CDP-diacylglycerol--inositol 3-phosphatidyltransferase [endoplasmic reticulum membrane] (needs or is activated by Mn2+ [endoplasmic reticulum membrane], Mg2+ [endoplasmic reticulum membrane]) (inhibited by Zn2+ [endoplasmic reticulum membrane], diphosphate [endoplasmic reticulum membrane], phosphate [endoplasmic reticulum membrane], Ca2+ [endoplasmic reticulum membrane]); AtPIS1; phosphatidylinositol synthase
2. a 1-phosphatidyl-1D-myo-inositol + ATP => ADP + a 1-phosphatidyl-1D-myo-inositol 4-phosphate + H+
   catalysed by: phosphatidylinositol 4-kinase type 2-alpha (inhibited by adenosine); phosphatidylinositol 4 kinase alpha; phosphatidylinositol 4-kinase beta (inhibited by wortmanin); phosphatidylinositol 4-kinase type-2 beta [endoplasmic reticulum membrane]
3. ATP + a 1-phosphatidyl-1D-myo-inositol 4-phosphate => ADP + a 1-phosphatidyl-1D-myo-inositol 4,5-bisphosphate + H+
   catalysed by: phosphatidylinositol-4-phosphate 5-kinase, type 1 beta (needs or is activated by a 2,3,4-saturated 1,2-diacyl-sn-glycerol 3-phosphate); phosphatidylinositol-4-phosphate 5-kinase, type 1 gamma (needs or is activated by a 2,3,4-saturated 1,2-diacyl-sn-glycerol 3-phosphate); phosphatidylinositol-4-phosphate 5-kinase type 1 alpha (needs or is activated by a 1,2-diacyl-sn-glycerol 3-phosphate, heparin, spermine)
4. a 1-phosphatidyl-1D-myo-inositol 5-phosphate + ATP => a 1-phosphatidyl-1D-myo-inositol 4,5-bisphosphate + ADP + H+
   catalysed by: PIP4K [membrane] (inhibited by heparin [membrane])
5. a 1-phosphatidyl-1D-myo-inositol 4,5-bisphosphate + H2O => a 1,2-diacyl-sn-glycerol + Ins(1,4,5)P3 + H+
   catalysed by: phosphatidylinositol 4,5-bisphosphate lipase C [multifunctional] [plasma membrane] (needs or is activated by Mg2+ [plasma membrane], Ca2+ [plasma membrane]) (inhibited by Mn2+ [plasma membrane]); AtPLC1; phospholipase Cβ2 (needs or is activated by Ca2+); phospholipase Cγ2 (needs or is activated by Ca2+); phospholipase Cδ1 (needs or is activated by Ca2+); AtPLC2; phospholipase C ε1
